VIPR2 (vasoactive intestinal peptide receptor 2)
Signalling relations curated in SPIKE. Organism: Homo sapiens.

Member of: SECRETIN receptors (family)